# SNARE complex STX17-SNAP29-VAMP8
Organism: Homo sapiens
Complex Portal accession: CPX-25782
Assembly: Heterotrimer

SNARE complex required for the fusion of the double-membraned autophagosome with the single-membraned lysosome during starvation-induced bulk autophagy. Mediates membrane fusion through the spontaneous assembly of four complementary SNARE (soluble N-ethylmaleimide-sensitive factor attachment protein receptors) motifs. SNAREs bind to each other in-trans, that is, with SNAREs anchored in each apposed tethered membrane. The assembly process leads to a tight connection between the fusing membranes and initiates membrane fusion.

Properties: When interacting sets of SNAREs are combined, the SNARE motifs spontaneously associate to form elongated coiled coils of four intertwined, parallel alpha-helices (a SNAREpin), with each helix being provided by a different SNARE motif. The centre of the bundle contains 16 stacked layers of interacting side chains. These layers are largely hydrophobic, except for a central 0 layer that contains three highly conserved glutamine (Q) residues and one highly conserved arginine (R) residue. SNARE motifs are classified into Qa-, Qb-, Qc- and R-SNAREs and the hetero-oligomeric SNARE complexes that drive membrane fusion require that each parallel four-helix bundles is invariant and contains one each of the Qa-, Qb-, Qc- and R-SNAREs. SNAP29 contains both a Qb- and Qc-SNARE motif.

Gene Ontology: lysosomal membrane (GO:0005765); vesicle fusion (GO:0006906); autophagosome membrane (GO:0000421); SNARE complex (GO:0031201); cellular response to starvation (GO:0009267); macroautophagy (GO:0016236)

Components:
1. SNAP29 (Synaptosomal-associated protein 29, UniProt O95721), 1 copy
2. STX17 (Syntaxin-17, UniProt P56962), 1 copy
3. VAMP8 (Vesicle-associated membrane protein 8, UniProt Q9BV40), 1 copy

PDB structures: 7BV6, 4WY4
Evidence: physical interaction evidence used in manual assertion (ECO:0000353); intact:EBI-6555900
References: PMID 32817423, PMID 23217709, PMID 37848589, PMID 29790818, PMID 25686604, PMID 38534345